Pathway figure: Bile Acids in Nonalcoholic Fatty Liver Disease and Nonalcoholic Steatohepatitis
Paper: The Role of Bile Acids in Nonalcoholic Fatty Liver Disease and Nonalcoholic Steatohepatitis. Monica D. Chow, et al. Mol Aspects Med. ;56:34-44. PMC5812256, F1
Automatic matches of the figure's words to Homo sapiens gene names (unchecked): BAAT, CYP27A1, CYP7B1, CYP8B1, FGFR4, FGF19
Automatic matches of the figure's words to Mus musculus gene names (unchecked): Baat, Cyp27a1, Cyp7b1, Cyp8b1, Fgfr4, ti

Caption: BAs are produced from cholesterol, enter bile canaliculi via BSEP and MRP2, empty into the duodenum upon stimulation of the gallbladder with CCK, get mostly reabsorbed in the terminal ileum via ASBT, then shuttled into the portal vein via OSTα/β where they are recycled back to the hepatocyte. Gut microbiota deconjugate BAs into LCA and DCA. LCA is insoluble and excreted in feces but DCA can be reabsorbed into the portal vein and recycled. BAs act on FXR in the liver to induce SHP to downregulate gene expression of CYP7A1/Cyp7a1 and CYP8A1/Cyp8b1. BAs also downregulate their own synthesis via a SHP-independent pathway involving FGF15 (FGF19 in humans) produced in the ileum. FGF15 leads to phosphorylation of FGFR4, which then activates ERK1/2 pathways to downregulate gene expression of CYP7A1/Cyp7a1 and CYP8B1/Cyp8b1. FGFR4 requires a cofactor, βklotho, to function. Green arrows indicate upregulation or stimulation. Red lines indicate downregulation. Broken arrows indicate that multiple steps are involved but not depicted.
